A glycan

Properties:
- Mass: 2207 (Asn)
- Composition: (Gal)2 (GlcNAc)4 (LFuc)2 (Man)3 (Neu5Ac)1 (Asn)1

This glycan is (Gal)2 (GlcNAc)4 (LFuc)2 (Man)3 (Neu5Ac)1 (Asn)1.
KEGG glycan G03813

Cross-references:
- CCSD
- GlyTouCan: G93518FF
- JCGGDB: JCGG-STR002058
